Curated chemical-gene interactions, Comparative Toxicogenomics Database
Organism: organism not stated

The compound results in decreased activity of protein:
- HMOX1 (PMID 23611540)

Compound: stannous mesoporphyrin (MeSH C518404)
